Caption: Pathways proposed for ATP synthesis and reduced cofactor recycling in T. kodakarensis. A modified Embden-Meyerhof glycolytic pathway generates ATP and reduced ferredoxin(s) (Fdred; red). The alternative pathways proposed to regenerate Fdox (brick red) are illustrated with enzyme/complexes identified by name and the encoding T. kodakarensis gene number(s). The same colors are used to report the results obtained with each enzyme/complex in through . Electron transfer to protons by the membrane bound hydrogenase (Mbh) complex (yellow; TK2080–93) generates H2 (red square). Mbh activity also produces a proton-gradient that can be exploited for ATP-production. A cytosolic hydrogenase (cyan; TK2069–72) can consume H2 to generate NADPH, and NADPH may also be produced by ferredoxin-NADPH oxidoreductases (blue; TK1684–5, purple; TK1325–6). An NADPH:sulfur reductase (brown; TK1299) and NADPH:polysulfide reductase (pink; TK1481) are predicted to generate H2S when S° is available. A membrane bound oxidoreductase (Mbx) complex (green; TK1214–26) is predicted to functionally replace the Mbh complex when S° is present, although no efflux function for Mbx has been established. SurR (red; TK1086) is a redox-sensitive transcription regulator. When reduced, SurR activates transcription of the Mbh operon and represses transcription of the S° regulon. Transcription of the genes (TK1260–61) encoding SipA and SipB (orange) is highly induced by the presence of S°. A glutamate-dependent alanine aminotransferase (grey; TK1094) converts pyruvate to alanine, generating 2-oxoglutarate from glutamate, and the regeneration of glutamate by glutamate dehydrogenase (TK1431) oxidizes NADPH to NADP.
Paper: Deletion of alternative pathways for reductant recycling in Thermococcus kodakarensis increases hydrogen production. Thomas J. Santangelo, et al. Mol Microbiol. ;81(4):897-911. PMC3179246, F1
Pathway figure: Pathways proposed for ATP synthesis and reduced cofactor recycling in T
